A model for erythroferrone-mediated recovery from the anemia of inflammation
Regulation of Iron Metabolism by Hepcidin under Conditions of Inflammation. Paul J. Schmidt. J Biol Chem. 2015 Jul 31;290(31):18975-18983. PMC4521019, FIGURE 4

A model for erythroferrone-mediated recovery from the anemia of inflammation. Hypoxia is sensed in the kidney, and erythropoietin levels are increased through an IRP1-HIF2α signaling pathway. Elevated erythropoietin causes a JAK2/STAT5 phosphorylation cascade, leading to the production of ERFE in early erythroblasts. Circulating erythroferrone suppresses hepcidin production in hepatocytes, leading to elevated ferroportin expression and augmenting serum iron availability for red blood cell maturation.

Candidate Homo sapiens genes, from OCR of the figure and alias matching: STAT5A, JAK2, STAT5B
